Go 6976
Mytilus galloprovincialis, Comparative Toxicogenomics Database, MeSH C081021

Interactions in context:
- Go 6976 inhibits the reaction [Cadmium Chloride results in increased expression of CAT mRNA] (PMID 24316436)

Effects on cell and tissue processes:
- Go 6976 inhibits the reaction [Cadmium Chloride results in increased cellular lipid catabolic process], in Hemocytes (PMID 24316436)
- Go 6976 inhibits the reaction [Estradiol results in increased cellular lipid catabolic process], in Hemocytes (PMID 24316436)
- Go 6976 inhibits the reaction [Cadmium Chloride results in increased cellular response to DNA damage stimulus], in Hemocytes (PMID 24316436)
- Go 6976 inhibits the reaction [Estradiol results in increased cellular response to DNA damage stimulus], in Hemocytes (PMID 24316436)
- Go 6976 inhibits the reaction [Cadmium Chloride results in increased reactive oxygen species metabolic process], in Hemocytes (PMID 24316436)
- Go 6976 inhibits the reaction [Estradiol results in increased reactive oxygen species metabolic process], in Hemocytes (PMID 24316436)
- Go 6976 inhibits the reaction [Cadmium Chloride results in increased superoxide anion generation], in Hemocytes (PMID 24316436)
- Go 6976 inhibits the reaction [Estradiol results in increased superoxide anion generation], in Hemocytes (PMID 24316436)
